E3 ubiquitin ligase: Xiap (X-linked inhibitor of apoptosis)
Species: Mus musculus
Database: UbiBrowser, known E3 ligase substrates
Description: E3 family: RING

Substrates (3):
- Commd1 (COMM domain containing 1): PMID 22199232
- Map3k2 (mitogen-activated protein kinase kinase kinase 2): PMID 22199232
- Pten (phosphatase and tensin homolog): PMID 22199232
